Ortholog: interleukin 2 receptor beta
KEGG ortholog K05069
Symbol: IL2RB, CD122

## Pathways
Cytokine-cytokine receptor interaction (map04060)
Viral protein interaction with cytokine and cytokine receptor (map04061)
Endocytosis (map04144)
PI3K-Akt signaling pathway (map04151)
JAK-STAT signaling pathway (map04630)
Th1 and Th2 cell differentiation (map04658)
Th17 cell differentiation (map04659)
Measles (map05162)
Human T-cell leukemia virus 1 infection (map05166)
Pathways in cancer (map05200)
Transcriptional misregulation in cancer (map05202)

## Diseases
Disorders of innate immunity (H02525)

## Functional classification
KEGG Orthology (KO) > Brite Hierarchies > Protein families: signaling and cellular processes > Cytokine receptors
KEGG Orthology (KO) > Brite Hierarchies > Protein families: signaling and cellular processes > CD molecules
Cytokine receptors > Interleukin receptor families > IL2 receptor family
CD molecules > Proteins

## Genes in model organisms
Homo sapiens (human): IL2RB
Mus musculus (house mouse): Il2rb
Rattus norvegicus (rat): Il2rb
Danio rerio (zebrafish): il2rb

## Cross-references
GO: 0004911

## References
Hatakeyama M et al. Interleukin-2 receptor beta chain gene: generation of three receptor forms by cloned human alpha and beta chain cDNA's. Science 244:551-6 (1989) PMID:2785715
Minami Y et al. The IL-2 receptor complex: its structure, function, and target genes. Annu Rev Immunol 11:245-68 (1993) PMID:8476561
Bucheton B et al. Identification of a novel G245R polymorphism in the IL-2 receptor beta membrane proximal domain associated with human visceral leishmaniasis. Genes Immun 8:79-83 (2007) doi:10.1038/sj.gene.6364355
